Olfr44 (MGI:MGI:1333829)
Organism: Mus musculus
Type: Gene Ontology causal activity model

Annotated activities:
- Or8g20 acts causally upstream of or within sensory perception of smell [sequence alignment: PMID 14611657]
- Or8g20 acts causally upstream of or within G protein-coupled receptor signaling pathway [sequence alignment: PMID 14611657]
- Or8g20 has olfactory receptor activity [sequence alignment: PMID 14611657]
Other statements:
- Or8g20 (located in membrane) [sequence alignment: PMID 14611657]